MNXR196925: desmethyl-dehydro-griseofulvin synthase

Reaction: desmethyl-dehydrogriseofulvin + an oxidized flavin + 2 H2O = griseophenone B + a reduced flavin + O2
Not balanced or not checked.
Compounds:
- desmethyl-dehydrogriseofulvin (MNXM148214; chebi:193067), C16H13ClO6, charge 0, SMILES COC1=CC(O)=C2C(=O)[C@]3(OC2=C1Cl)C(C)=CC(=O)C=C3OC
- an oxidized flavin (MNXM729100; chebi:60531), C12H8N4O2*, charge -1, SMILES [*]N1C2=CC(C)=C(C)C=C2N=C2C(=O)[N-]C(=O)N=C21
- H2O (WATER; mnx:WATER), H2O, charge 0, SMILES [H]O[H]
- griseophenone B (MNXM55680; chebi:193066), C16H13ClO6, charge -2, SMILES COC1=CC([O-])=C(C(=O)C2=C(C)C=C(O)C=C2OC)C([O-])=C1Cl
- a reduced flavin (MNXM728238; chebi:62787), C12H11N4O2*, charge 0, SMILES [*]N1C2=CC(C)=C(C)C=C2NC2=C1NC(=O)NC2=O
- O2 (MNXM735438; chebi:15379), O2, charge 0, SMILES O=O
EC numbers: 1.14.19

The same reaction in each source database:
- MetaCyc RXN-16537 (desmethyl-dehydro-griseofulvin synthase): griseophenone B + a reduced [NADPH-hemoprotein reductase] + dioxygen => desmethyl-dehydro-griseofulvin + an oxidized [NADPH-hemoprotein reductase] + 2 H2O
